Relations of Homo sapiens EARS2 in Comparative Toxicogenomics Database, through Pathway Commons
Pathway Commons computed the links between genes from records about chemicals. Many just mean that two genes share a chemical or a treatment in the cited papers.

EARS2 has its expression controlled by NOG [PMID 27188386].
EARS2 is affected by 4,4'-sulfonyldiphenol [PMID 34186270]; Aflatoxin B2 alpha [PMID 30157460]; Arsenic [PMID 25304211]; Bisphenol B [PMID 34186270]; Copper [PMID 20971185]; acrolein [PMID 32699268, 32845096]; all-trans-retinoic acid [PMID 33167477]; alpha-pinene [PMID 32699268]; aristolochic acid A [PMID 33212167]; benzo[a]pyrene diol epoxide I [PMID 19150397]; bisphenol A [PMID 31601247]; cadmium atom [PMID 35301059]; cisplatin [PMID 27594783]; copper(II) sulfate [PMID 19549813]; cyclosporin A [PMID 20106945, 25562108]; dorsomorphin [PMID 27188386]; entinostat [PMID 26272509, 27188386]; fulvestrant [PMID 31601247]; ivermectin [PMID 32959892]; ozone [PMID 32699268, 32845096]; paracetamol [PMID 25704631, 31059760]; thapsigargin [PMID 29453283]; theophylline [PMID 18951874]; urethane [PMID 28818685]; valproic acid [PMID 23179753, 29154799].
EARS2 is affected by volatile organic compound [PMID 32699268].